Purine Nucleoside Phosphorylase Deficiency
Source: PathBank, through Pathway Commons. Organism: Homo sapiens.
Pathway Commons derived these pairs by rule from the database's reactions. Any PMIDs belong to those reactions, and may not test the pair.

Relations between its molecules:
- ADCY2 changes the state of PRKAR1A, PRKAR1B, PRKAR2A, PRKAR2B [PMID 1677768, 2001286, 2114169, 3104109, 6328915, 7589461 and 23 more].
- GNAS changes the state of PRKAR1A, PRKAR1B [PMID 1677768, 2001286, 2114169, 3104109, 6328915, 7589461 and 26 more]; PRKAR2A, PRKAR2B [PMID 1677768, 2001286, 2114169, 3104109, 6328915, 7589461 and 23 more].
- ADA catalyses a step that precedes the step catalysed by AMPD1, GMPS, NT5C2; GMPR [PMID 6947796, 12381379]; PNP [PMID 114517, 1384322, 2104852, 3029074, 3182793, 6087295 and 7 more].
- Each of ADCY2, GNAS catalyses a step that precedes the step catalysed by PDE4D [PMID 1677768, 2001286, 2114169, 3104109, 6328915, 7589461 and 28 more].
- ADSL catalyses a step that precedes the step catalysed by ADSS1, ADSS2, APRT, PAICS, PRPS1L1; AK1 [PMID 1302001, 2004782, 16973378]; AMPD1 [PMID 1302001, 1400401, 1429593, 2004782, 2345176, 8366112 and 3 more]; ATIC [PMID 1302001, 2004782, 8366112, 8567683, 9378707, 10958654 and 5 more].
- ADSS1 catalyses a step that precedes the step catalysed by ADSL [PMID 1592113, 8366112, 10958654, 15786719, 16973378]; AMPD1, ATIC, GMPR, HPRT1, IMPDH1, NT5C2, PAICS.
- ADSS2 catalyses a step that precedes the step catalysed by ADSL [PMID 1302001, 1592113, 2004782, 2004783, 8366112, 10958654 and 2 more]; AMPD1, ATIC, GMPR, HPRT1, IMPDH1, NT5C2, PAICS.
- AK1 catalyses a step that precedes the step catalysed by GUK1, NME6; NT5C2 [PMID 11133996].
- AMPD1 catalyses a step that precedes the step catalysed by ADA, ADSL, AK1, APRT, GMPR, GMPS, HPRT1, PRPS1L1; ADSS1 [PMID 1429593, 1592113, 9857047, 15786719]; ADSS2 [PMID 1400401, 1429593, 1592113, 2004783, 2345176, 9857047 and 1 more]; ATIC [PMID 1400401, 2345176, 9378707, 11948179, 14966129]; IMPDH1 [PMID 1400401, 1429593, 2345176, 2902093, 7763314, 7903306 and 2 more]; NT5C2 [PMID 1383219, 1400401, 1429593, 2159925, 2345176, 2549385 and 7 more].
- APRT catalyses a step that precedes the step catalysed by ADSL, ATIC, GDA, GMPR, GUK1, HPRT1, PNP, PPAT, PRPS1L1; AK1 [PMID 7056730, 14674717, 15196008]; AMPD1 [PMID 457664, 1400401, 1429593, 2345176, 7056730, 9857047 and 3 more]; NT5C2 [PMID 7056730, 11133996, 14674717, 15196008].
- ATIC catalyses a step that precedes the step catalysed by ADSL, AMPD1, APRT, GART, HPRT1; ADSS1 [PMID 1592113, 8567683, 11096114, 11948179, 15786719, 18388293]; ADSS2 [PMID 1592113, 2004783, 8567683, 9378707, 11096114, 11948179 and 3 more]; GMPR [PMID 11948179]; IMPDH1 [PMID 2902093, 7763314, 7903306, 8567683, 9378707, 11096114 and 4 more]; NT5C2 [PMID 1383219, 2159925, 2549385, 2848805, 8567683, 9378707 and 9 more].
- ENTPD8 catalyses a step that precedes the step catalysed by ADSS1, ADSS2, AMPD1, ATIC, GMPR, HPRT1, IMPDH1, NT5C2.
- GART catalyses a step that precedes the step catalysed by ATIC; PFAS [PMID 2147474, 8110788, 11381136, 12450384, 18388293].
- GDA catalyses a step that precedes the step catalysed by ADA, AMPD1, GMPS, HPRT1; GMPR [PMID 2372926, 3966794, 10075721, 20023034]; PNP [PMID 6087295, 9305963, 10075721].
- GMPR catalyses a step that precedes the step catalysed by ADA, AMPD1, APRT, GMPS, HPRT1; ADSS1 [PMID 218932, 1592113, 12009299, 15786719, 16359702]; ADSS2 [PMID 218932, 1592113, 8188226, 12009299, 15786719, 16359702]; ATIC [PMID 8188226, 9378707, 11948179, 12009299, 14966129]; GUK1 [PMID 8663313]; IMPDH1 [PMID 218932, 7903306, 8188226, 12009299, 16359702, 16464785]; NT5C2 [PMID 218932, 1383219, 2159925, 2549385, 2848805, 8188226 and 7 more].
- GMPS catalyses a step that precedes the step catalysed by ADSL, APRT, HPRT1, PPAT, PRPS1L1; AK1 [PMID 8089153]; AMPD1 [PMID 1400401, 1429593, 2345176, 7706277, 8089153, 9857047 and 1 more]; GMPR [PMID 218932, 7706277, 8089153, 8188226, 12009299, 16359702]; GUK1 [PMID 197968, 211390, 8089153, 8663313, 17277075, 23816837]; NT5C2 [PMID 8089153, 8450671, 10766785, 11133996].
- Each of GUCY1A2, GUCY1B1 catalyses a step that precedes the step catalysed by PDE10A [PMID 1352257, 1356371, 7601467, 7761400, 7777544, 7954658 and 31 more].
- GUK1 catalyses a step that precedes the step catalysed by APRT, HPRT1; GMPR [PMID 8188226, 12009299]; NME6 [PMID 8663313]; NT5C2 [PMID 8450671, 10899995].
- HPRT1 catalyses a step that precedes the step catalysed by ADSS1 [PMID 6093778, 9132023, 15786719]; ADSS2 [PMID 1592113, 2004783, 3008106, 6093778, 6853490, 9132023]; AMPD1, APRT, GDA, GMPS, PNP, PPAT, PRPS1L1; ATIC [PMID 3008106, 6853490, 9378707, 11948179, 14966129]; GMPR [PMID 3008106, 6093778, 6853490, 8188226, 9132023, 12009299]; GUK1 [PMID 3008106, 6853490, 8663313, 9132023]; IMPDH1 [PMID 942489, 2902093, 3008106, 5767308, 6093778, 6853490 and 3 more]; NT5C2 [PMID 3008106, 6093778, 6853490, 8450671, 9132023, 10766785 and 1 more].
- IMPDH1 catalyses a step that precedes the step catalysed by GMPS [PMID 942489, 2902093, 7706277, 7763314, 7903306, 8089153 and 2 more]; HPRT1; NT5C2 [PMID 2848805, 2902093, 7763314, 15699053, 16464785].
- ITPA catalyses a step that precedes the step catalysed by ADSS1, ADSS2 [PMID 1592113, 11278832, 15786719, 20081199]; AMPD1, APRT, GMPR, GUK1, HPRT1; ATIC [PMID 9378707, 11278832, 11948179, 14966129]; IMPDH1 [PMID 7903306, 11278832, 16464785, 20081199]; NT5C2 [PMID 1383219, 2159925, 2549385, 2848805, 11133996, 11278832 and 8 more].
- NME6 catalyses a step that precedes the step catalysed by ADCY2, AK1, GNAS, GUK1, PRPS1L1; ENTPD8 [PMID 31912, 237878, 1968061, 3511062, 4380255, 8981046 and 3 more]; GUCY1A2, GUCY1B1 [PMID 1352257, 7601467, 7761400, 7777544, 7954658, 8838319 and 8 more]; ITPA [PMID 7050910, 10727395, 11278832].
- NT5C2 catalyses a step that precedes the step catalysed by ADA [PMID 280136, 2159925, 6947796, 8450671, 11133996, 12381379 and 2 more]; AK1, GUK1; PNP [PMID 114517, 2159925, 2737800, 2848805, 6087295, 8450671 and 8 more].
- NUDT2 catalyses a step that precedes the step catalysed by APRT, GMPR, HPRT1; GUK1 [PMID 8663313]; NT5C2 [PMID 7767787, 9479504, 10766785, 11133996].
- NUDT5 catalyses a step that precedes the step catalysed by ADSL, APRT; AK1 [PMID 10567213, 10722730, 12717453]; AMPD1 [PMID 1400401, 1429593, 2345176, 9857047, 10567213, 10722730 and 5 more]; PRPS1L1 [PMID 4328836, 17052728, 18462755, 21389046, 25692488, 27257257].
- PAICS catalyses a step that precedes the step catalysed by ADSL [PMID 1302001, 2004782, 2183217, 2253271, 8366112, 10958654 and 3 more]; ADSS1; ADSS2 [PMID 1592113].
- PDE10A catalyses a step that precedes the step catalysed by APRT, HPRT1; GMPR [PMID 218932, 8188226, 8557689, 8786098, 8884271, 9210593 and 16 more]; GUK1 [PMID 8663313, 8786098, 8884271, 9210593, 9419816, 9624146 and 11 more]; NT5C2 [PMID 8450671, 8786098, 8884271, 9210593, 9419816, 9624146 and 21 more].
- PDE4D catalyses a step that precedes the step catalysed by ADSL, APRT, PRPS1L1; AK1 [PMID 8884271, 9210593, 9419816, 10725373, 10872825, 10906126 and 13 more]; AMPD1 [PMID 1400401, 1429593, 2345176, 8562305, 8884271, 9102399 and 26 more].
- PFAS catalyses a step that precedes the step catalysed by PPAT.
- PNP catalyses a step that precedes the step catalysed by ADA [PMID 6087295, 9305963, 12381379, 15016824]; APRT [PMID 6087295, 9305963, 14674717, 15196008]; GDA [PMID 114517, 2104852, 2372926, 3029074, 3966794, 6087295 and 5 more]; HPRT1 [PMID 114517, 3008106, 6087295, 6093778, 6853490, 9132023 and 3 more]; NT5C2.
- PPAT catalyses a step that precedes the step catalysed by APRT, GMPS, HPRT1, PFAS, PRPS1L1; GART [PMID 762062, 2147474, 2183217, 4348202, 4726295, 8106516 and 3 more].
- PRPS1L1 catalyses a step that precedes the step catalysed by ADCY2, ADSL, AK1, GNAS; AMPD1 [PMID 1429593, 4328836, 9857047]; APRT [PMID 457664, 865583, 1746557, 3343350, 4328836, 7056730 and 3 more]; HPRT1 [PMID 1282899, 2738157, 4328836, 5767308, 6093778, 6300847 and 3 more]; PPAT [PMID 762062, 4328836, 4348202, 4726295, 8106516, 8380692 and 1 more].
- 5'-Phosphoribosyl-N-formylglycinamide is consumed under control of PFAS.
- water is consumed under control of ATAD1, ENTPD8; ENTPD5 [PMID 8955160, 9676430]; ITPA [PMID 10727395].
- ATP is consumed under control of ADCY2 [PMID 7814360, 12834807, 14734786]; ATAD1, GNAS, NME6, PRPS1L1.
- Each of glycine, N(1)-(5-phospho-D-ribosyl)glycinamide, 2-formamido-N(1)-(5-phospho-D-ribosyl)acetamidine is consumed under control of GART.
- 10-formyltetrahydrofolic acid is consumed under control of ATIC, GART.
- 5'-xanthylic acid is consumed under control of GMPS, HPRT1, NT5C2.
- P(1),P(4)-bis(5'-guanosyl) tetraphosphate is consumed under control of NUDT2 [PMID 7487923, 15596429].
- N(6)-(1,2-dicarboxyethyl)-AMP is consumed under control of ADSL, ADSS1, ADSS2.
- GTP is consumed under control of ENTPD8, GUCY1A2, ITPA, NME6; GUCY1B1 [PMID 22171090].
- L-glutamic acid is consumed under control of PPAT.
- adenosine 5'-monophosphate is consumed under control of ADSL, AK1, APRT, ENTPD5, PRPS1L1; AMPD1 [PMID 1400401, 2345176].
- ITP is consumed under control of ENTPD8, ITPA, NME6.
- ammonia is consumed under control of ADA, AMPD1, GMPR, GMPS.
- dADP is consumed under control of AK1, ENTPD5, NME6, RRM1, RRM2.
- 2'-deoxyguanosine 5'-monophosphate is consumed under control of DGUOK, GUK1, NT5C2.
- guanine is consumed under control of APRT; GDA [PMID 2372926, 3966794, 10075721, 19470646]; HPRT1 [PMID 1282899, 2738157, 3008106, 6300847, 6853490, 9132023 and 2 more]; PNP [PMID 6087295, 9305963].
- dATP is consumed under control of NME6.
- Each of alpha-D-ribose 1-phosphate, 2-deoxy-D-ribofuranose 1-phosphate is consumed under control of PNP.
- adenosine is consumed under control of ADA [PMID 2166947, 2783588, 3182793, 6947796, 12381379, 15016824 and 2 more]; PNP [PMID 6087295, 9305963].
- adenine is consumed under control of APRT [PMID 457664, 865583, 1746557, 3343350, 7056730, 7915931 and 4 more]; PNP [PMID 6087295, 9305963].
- guanosine is consumed under control of PNP [PMID 114517, 1384322, 2104852, 3029074, 6087295, 6771276 and 1 more].
- ADP is consumed under control of ENTPD5 [PMID 8955160, 9676430]; GUK1, NME6.
- ADP-D-ribose is consumed under control of NUDT5.
- L-aspartic acid is consumed under control of ADSS1, ADSS2, PAICS.
- 5-O-phosphono-alpha-D-ribofuranosyl diphosphate is consumed under control of APRT, HPRT1, PPAT, PRPS1L1.
- 2'-deoxyguanosine is consumed under control of DGUOK [PMID 2845866, 6295492, 8692979, 11427893]; NT5C2; PNP [PMID 1384322, 2104852, 3029074, 6087295, 6771276, 9305963 and 1 more].
- IMP is consumed under control of ADSS1, ADSS2, AMPD1, ATIC, GMPR, HPRT1, IMPDH1, NT5C2.
- 2'-deoxyadenosine is consumed under control of ADA [PMID 2166947, 2783588, 3182793, 6947796, 12381379, 15016824]; NT5C2; PNP [PMID 6087295, 9305963].
- guanosine 5'-monophosphate is consumed under control of APRT, GMPR, GUK1, HPRT1, NT5C2.
- hypoxanthine is consumed under control of HPRT1 [PMID 1282899, 2738157, 3008106, 6093778, 6300847, 6853490 and 3 more]; PNP [PMID 6087295, 9305963, 14706628]; XDH [PMID 2610112, 7929072, 8670112, 17301077, 18538891, 18538892 and 1 more].
- 3',5'-cyclic AMP is consumed under control of PDE4D.
- GDP is consumed under control of ENTPD5, GUK1, NME6.
- inosine is consumed under control of PNP [PMID 114517, 1384322, 2104852, 3029074, 6087295, 6771276 and 2 more].
- 9H-xanthine is consumed under control of HPRT1; PNP [PMID 6087295, 9305963]; XDH [PMID 6094556, 8670112, 12637268, 17301077, 23203137].
- 2'-deoxyadenosine 5'-monophosphate is consumed under control of AK1, NT5C2.
- IDP is consumed under control of ENTPD8, NME6.
- fumaric acid is consumed under control of ADSL.
- L-glutamine is consumed under control of PFAS; PPAT [PMID 8106516, 8380692, 9108165].
- xanthosine is consumed under control of PNP [PMID 6087295, 9305963, 12180982].
- SAICAR is consumed under control of ADSL, PAICS.
- phosphate(3-) is consumed under control of ENTPD5.
- Each of 5-formamido-1-(5-phospho-D-ribosyl)imidazole-4-carboxamide, 5,6,7,8-tetrahydrofolic acid is consumed under control of ATIC.
- AICA ribonucleotide is consumed under control of ADSL, APRT, ATIC.
- 5-aminoimidazole-4-carboxamide is consumed under control of APRT.
- 2',3'-cyclic GMP is consumed under control of PDE10A.
- Each of 5-amino-1-(5-phospho-D-ribosyl)imidazole-4-carboxylic acid, 5-amino-1-(5-phospho-D-ribosyl)imidazole is consumed under control of PAICS.
- dGDP is consumed under control of GUK1, NME6, RRM1, RRM2.
- 2'-deoxyinosine is consumed under control of ADA; PNP [PMID 1384322, 2104852, 3029074, 6087295, 6771276, 9305963 and 2 more].
- 5-phospho-beta-D-ribosylamine is consumed under control of GART, PPAT.
- D-ribofuranose 5-phosphate is consumed under control of PRPS1L1.
- 5'-Phosphoribosyl-N-formylglycinamide is used to produce 2-formamido-N(1)-(5-phospho-D-ribosyl)acetamidine, L-glutamic acid.
- water is used to produce adenosine 5'-monophosphate [PMID 8955160, 9676430]; ADP, GDP, guanosine 5'-monophosphate, phosphate(3-), phosphoric acid.
- ATP is used to produce 5-O-phosphono-alpha-D-ribofuranosyl diphosphate, ADP, GTP, adenosine 5'-monophosphate, diphosphate(4-), phosphoric acid; 3',5'-cyclic AMP [PMID 6285339, 7814360, 12724328, 12834807, 14734786, 15521361].
- glycine is used to produce N(1)-(5-phospho-D-ribosyl)glycinamide.
- 10-formyltetrahydrofolic acid is used to produce 5'-Phosphoribosyl-N-formylglycinamide, 5,6,7,8-tetrahydrofolic acid, 5-formamido-1-(5-phospho-D-ribosyl)imidazole-4-carboxamide.
- 5'-xanthylic acid is used to produce 5-O-phosphono-alpha-D-ribofuranosyl diphosphate, 9H-xanthine, adenosine 5'-monophosphate, guanosine 5'-monophosphate, xanthosine.
- Each of P(1),P(4)-bis(5'-guanosyl) tetraphosphate, 2',3'-cyclic GMP is used to produce guanosine 5'-monophosphate.
- N(6)-(1,2-dicarboxyethyl)-AMP is used to produce IMP, L-aspartic acid, adenosine 5'-monophosphate, fumaric acid.
- GTP is used to produce 2',3'-cyclic GMP, ATP, guanosine 5'-monophosphate, phosphate(3-); GDP [PMID 8774883, 11604548, 15780592, 17097148, 17604717, 18466115 and 2 more].
- L-glutamic acid is used to produce 5-O-phosphono-alpha-D-ribofuranosyl diphosphate, L-glutamine.
- adenosine 5'-monophosphate is used to produce 5-O-phosphono-alpha-D-ribofuranosyl diphosphate, ATP, D-ribofuranose 5-phosphate, IMP, N(6)-(1,2-dicarboxyethyl)-AMP, ammonia, water; adenine [PMID 692402, 6778226]; ADP [PMID 195572, 8843353, 9434148, 11485571].
- ITP is used to produce ATP, IDP, IMP.
- ammonia is used to produce 2'-deoxyadenosine, adenosine 5'-monophosphate, guanosine 5'-monophosphate.
- dADP is used to produce 2'-deoxyadenosine 5'-monophosphate, ATP, dATP.
- 2'-deoxyguanosine 5'-monophosphate is used to produce 2'-deoxyguanosine, ATP, dGDP.
- guanine is used to produce ammonia, guanosine 5'-monophosphate; 2'-deoxyguanosine, guanosine [PMID 2104852, 3029074, 6087295, 6771276, 9305963]; 9H-xanthine [PMID 10075721, 19470646].
- dATP is used to produce ATP, dADP.
- alpha-D-ribose 1-phosphate is used to produce adenosine, guanosine, inosine, xanthosine.
- adenosine is used to produce ammonia [PMID 15926889, 20147294]; alpha-D-ribose 1-phosphate; adenine [PMID 6087295, 9305963]; inosine [PMID 3182793, 12381379, 15016824, 15926889, 20147294].
- adenine is used to produce adenosine 5'-monophosphate [PMID 692402, 6778226, 14674717, 15196008]; 2'-deoxyadenosine, adenosine [PMID 6087295, 9305963].
- guanosine is used to produce guanine [PMID 2104852, 3029074, 6087295, 6771276, 9305963]; alpha-D-ribose 1-phosphate.
- ADP is used to produce ATP, guanosine 5'-monophosphate; adenosine 5'-monophosphate [PMID 195572, 8843353, 8955160, 9434148, 9676430, 11278936 and 1 more].
- ADP-D-ribose is used to produce D-ribofuranose 5-phosphate, adenosine 5'-monophosphate.
- Each of L-aspartic acid, fumaric acid is used to produce N(6)-(1,2-dicarboxyethyl)-AMP, SAICAR.
- 5-O-phosphono-alpha-D-ribofuranosyl diphosphate is used to produce 5'-xanthylic acid, 5-phospho-beta-D-ribosylamine, AICA ribonucleotide, ATP, D-ribofuranose 5-phosphate, IMP, L-glutamic acid, adenosine 5'-monophosphate, guanosine 5'-monophosphate.
- 2'-deoxyguanosine is used to produce 2'-deoxyguanosine 5'-monophosphate, 2-deoxy-D-ribofuranose 1-phosphate; guanine [PMID 2104852, 3029074, 6087295, 6771276, 9305963].
- IMP is used to produce 5'-xanthylic acid, 5-O-phosphono-alpha-D-ribofuranosyl diphosphate, 5-formamido-1-(5-phospho-D-ribosyl)imidazole-4-carboxamide, N(6)-(1,2-dicarboxyethyl)-AMP, adenosine 5'-monophosphate, guanosine 5'-monophosphate, hypoxanthine, inosine.
- 2'-deoxyadenosine is used to produce 2'-deoxyadenosine 5'-monophosphate, 2-deoxy-D-ribofuranose 1-phosphate, ammonia; adenine [PMID 6087295, 9305963]; 2'-deoxyinosine [PMID 3182793, 12381379, 15016824].
- guanosine 5'-monophosphate is used to produce 5-O-phosphono-alpha-D-ribofuranosyl diphosphate, ADP, GDP, IMP, ammonia, guanine, guanosine.
- hypoxanthine is used to produce hydrogen peroxide [PMID 1643670, 3010873, 8343533, 8670112, 11993848, 17301077 and 3 more]; IMP; 2'-deoxyinosine, inosine [PMID 2104852, 3029074, 6087295, 6771276, 9305963, 14706628]; 9H-xanthine [PMID 1643670, 2713424, 3010873, 8248161, 8343533, 8670112 and 5 more].
- 3',5'-cyclic AMP is used to produce adenosine 5'-monophosphate.
- GDP is used to produce ADP, ATP, guanosine 5'-monophosphate; GTP [PMID 9853756, 11752597, 17084085].
- inosine is used to produce alpha-D-ribose 1-phosphate; hypoxanthine [PMID 2104852, 3029074, 6087295, 6771276, 9305963, 14706628].
- 9H-xanthine is used to produce 5'-xanthylic acid; 7,9-dihydro-1H-purine-2,6,8(3H)-trione [PMID 1643670, 8343533, 8670112, 11246119, 12632927, 12637268 and 5 more]; xanthosine [PMID 6087295, 9305963].
- 2'-deoxyadenosine 5'-monophosphate is used to produce 2'-deoxyadenosine, dADP.
- IDP is used to produce IMP, ITP.
- L-glutamine is used to produce 2-formamido-N(1)-(5-phospho-D-ribosyl)acetamidine, 5-phospho-beta-D-ribosylamine, L-glutamic acid.
- xanthosine is used to produce alpha-D-ribose 1-phosphate; 9H-xanthine [PMID 6087295, 9305963].
- SAICAR is used to produce 5-amino-1-(5-phospho-D-ribosyl)imidazole-4-carboxylic acid, AICA ribonucleotide, ATP, L-aspartic acid, fumaric acid.
- N(1)-(5-phospho-D-ribosyl)glycinamide is used to produce 5'-Phosphoribosyl-N-formylglycinamide, 5,6,7,8-tetrahydrofolic acid.
- phosphate(3-) is used to produce dATP.
- 5-formamido-1-(5-phospho-D-ribosyl)imidazole-4-carboxamide is used to produce 10-formyltetrahydrofolic acid, AICA ribonucleotide, IMP.
- AICA ribonucleotide is used to produce 5,6,7,8-tetrahydrofolic acid, 5-O-phosphono-alpha-D-ribofuranosyl diphosphate, 5-aminoimidazole-4-carboxamide, 5-formamido-1-(5-phospho-D-ribosyl)imidazole-4-carboxamide, SAICAR.
- 2-formamido-N(1)-(5-phospho-D-ribosyl)acetamidine is used to produce 5-amino-1-(5-phospho-D-ribosyl)imidazole.
- 5-aminoimidazole-4-carboxamide is used to produce AICA ribonucleotide.
- 5,6,7,8-tetrahydrofolic acid is used to produce 10-formyltetrahydrofolic acid, AICA ribonucleotide.
- 5-amino-1-(5-phospho-D-ribosyl)imidazole-4-carboxylic acid is used to produce 5-amino-1-(5-phospho-D-ribosyl)imidazole, SAICAR.
- 2-deoxy-D-ribofuranose 1-phosphate is used to produce 2'-deoxyadenosine, 2'-deoxyguanosine, 2'-deoxyinosine.
- 5-amino-1-(5-phospho-D-ribosyl)imidazole is used to produce 5-amino-1-(5-phospho-D-ribosyl)imidazole-4-carboxylic acid.
- dGDP is used to produce 2'-deoxyguanosine 5'-monophosphate, ATP, dGTP.
- 2'-deoxyinosine is used to produce 2'-deoxyadenosine, 2-deoxy-D-ribofuranose 1-phosphate; hypoxanthine [PMID 2104852, 3029074, 6087295, 6771276, 9305963, 14706628].
- 5-phospho-beta-D-ribosylamine is used to produce 5-O-phosphono-alpha-D-ribofuranosyl diphosphate, L-glutamine, N(1)-(5-phospho-D-ribosyl)glycinamide.
- D-ribofuranose 5-phosphate is used to produce 5-O-phosphono-alpha-D-ribofuranosyl diphosphate, adenosine 5'-monophosphate.
- ADA controls production of 2'-deoxyadenosine, ammonia; inosine [PMID 3182793, 6947796, 12381379, 15016824, 16221767]; 2'-deoxyinosine [PMID 3182793, 6947796, 12381379, 15016824].
- ADCY2 controls production of 3',5'-cyclic AMP [PMID 7814360, 12834807, 14734786]; diphosphate(4-).
- ADSL controls production of AICA ribonucleotide, N(6)-(1,2-dicarboxyethyl)-AMP, SAICAR, fumaric acid; adenosine 5'-monophosphate [PMID 1302001, 2004782].
- Each of ADSS1, ADSS2 controls production of IMP, L-aspartic acid, N(6)-(1,2-dicarboxyethyl)-AMP.
- AK1 controls production of 2'-deoxyadenosine 5'-monophosphate, ADP, dADP.
- AMPD1 controls production of IMP, adenosine 5'-monophosphate, ammonia.
- APRT controls production of adenosine 5'-monophosphate [PMID 14674717, 15196008]; 5-O-phosphono-alpha-D-ribofuranosyl diphosphate, 5-aminoimidazole-4-carboxamide, AICA ribonucleotide, adenine, guanine, guanosine 5'-monophosphate.
- ATAD1 controls production of ADP, phosphoric acid.
- ATIC controls production of 10-formyltetrahydrofolic acid, 5,6,7,8-tetrahydrofolic acid, 5-formamido-1-(5-phospho-D-ribosyl)imidazole-4-carboxamide, AICA ribonucleotide, IMP.
- DGUOK controls production of 2'-deoxyguanosine, 2'-deoxyguanosine 5'-monophosphate.
- ENTPD5 controls production of ADP, dATP, guanosine 5'-monophosphate, water; adenosine 5'-monophosphate [PMID 8955160, 9676430].
- ENTPD8 controls production of GDP, IDP, IMP, phosphate(3-).
- GART controls production of 5'-Phosphoribosyl-N-formylglycinamide, 5,6,7,8-tetrahydrofolic acid, 5-amino-1-(5-phospho-D-ribosyl)imidazole, N(1)-(5-phospho-D-ribosyl)glycinamide.
- GDA controls production of ammonia; 9H-xanthine [PMID 2372926, 3966794, 10075721, 19470646].
- GMPR controls production of IMP, ammonia, guanosine 5'-monophosphate.
- GMPS controls production of adenosine 5'-monophosphate [PMID 4073493]; guanosine 5'-monophosphate.
- GNAS controls production of 3',5'-cyclic AMP [PMID 11895442, 12724320, 15598656]; diphosphate(4-).
- Each of GUCY1A2, GUCY1B1 controls production of 2',3'-cyclic GMP.
- GUK1 controls production of 2'-deoxyguanosine 5'-monophosphate, ADP, GDP, dGDP, guanosine 5'-monophosphate.
- HPRT1 controls production of 5'-xanthylic acid, 5-O-phosphono-alpha-D-ribofuranosyl diphosphate, 9H-xanthine, IMP, guanine, guanosine 5'-monophosphate, hypoxanthine.
- IMPDH1 controls production of 5'-xanthylic acid.
- ITPA controls production of IMP, guanosine 5'-monophosphate.
- NME6 controls production of ADP, ATP, GDP, GTP, IDP, ITP, dADP, dATP, dGTP.
- NT5C2 controls production of 2'-deoxyadenosine 5'-monophosphate, 2'-deoxyguanosine 5'-monophosphate; guanosine [PMID 2157703, 2848805, 8450671, 10681516, 10766785, 11083867 and 2 more]; 2'-deoxyguanosine [PMID 2157703, 2848805, 10681516, 10766785, 10899995, 11083867 and 2 more]; 2'-deoxyadenosine [PMID 8450671]; inosine [PMID 1383219, 2157703, 2159925, 2549385, 2848805, 10681516 and 7 more]; xanthosine [PMID 2848805, 15699053].
- Each of NUDT2, PDE10A controls production of guanosine 5'-monophosphate.
- NUDT5 controls production of adenosine 5'-monophosphate [PMID 10567213, 10722730, 12717453]; D-ribofuranose 5-phosphate.
- PAICS controls production of 5-amino-1-(5-phospho-D-ribosyl)imidazole, 5-amino-1-(5-phospho-D-ribosyl)imidazole-4-carboxylic acid, L-aspartic acid, SAICAR.
- PDE4D controls production of adenosine 5'-monophosphate [PMID 8884271, 9210593, 9419816, 10725373, 10872825, 10906126 and 13 more].
- PFAS controls production of 2-formamido-N(1)-(5-phospho-D-ribosyl)acetamidine, L-glutamic acid.
- PNP controls production of guanine [PMID 114517, 2104852, 3029074, 6087295, 6771276, 9305963 and 1 more]; 2-deoxy-D-ribofuranose 1-phosphate, alpha-D-ribose 1-phosphate; 2'-deoxyadenosine, 2'-deoxyguanosine, adenine, adenosine, guanosine, xanthosine [PMID 6087295, 9305963]; hypoxanthine [PMID 114517, 2104852, 3029074, 6087295, 6771276, 9305963 and 2 more]; 2'-deoxyinosine, inosine [PMID 6087295, 9305963, 14706628]; 9H-xanthine [PMID 6087295, 9305963, 12180982].
- PPAT controls production of 5-O-phosphono-alpha-D-ribofuranosyl diphosphate, 5-phospho-beta-D-ribosylamine, L-glutamic acid, L-glutamine.
- PRPS1L1 controls production of 5-O-phosphono-alpha-D-ribofuranosyl diphosphate, ATP, D-ribofuranose 5-phosphate, adenosine 5'-monophosphate.
- Each of RRM1, RRM2 controls production of dADP, dGDP.
- XDH controls production of hydrogen peroxide [PMID 6094556, 8670112, 12637268, 17301077, 18538891, 18538892 and 1 more]; 9H-xanthine [PMID 2610112, 8670112, 17301077, 18538891, 18538892, 23203137]; 7,9-dihydro-1H-purine-2,6,8(3H)-trione [PMID 6094556, 8670112, 9091892, 12637268, 17301077, 19158351 and 2 more].
- 5'-Phosphoribosyl-N-formylglycinamide reacts with L-glutamine.
- water reacts with ADP, ATP, GDP, GTP.
- ATP reacts with D-ribofuranose 5-phosphate, GDP.
- glycine reacts with 5-phospho-beta-D-ribosylamine.
- 10-formyltetrahydrofolic acid reacts with AICA ribonucleotide, N(1)-(5-phospho-D-ribosyl)glycinamide.
- 5'-xanthylic acid reacts with ammonia, diphosphate(4-).
- Each of N(6)-(1,2-dicarboxyethyl)-AMP, adenosine, guanosine, 2'-deoxyguanosine, inosine, xanthosine reacts with phosphate(3-).
- Each of GTP, ITP, 2'-deoxyguanosine 5'-monophosphate, dATP reacts with ADP.
- L-glutamic acid reacts with 5-phospho-beta-D-ribosylamine, diphosphate(4-).
- adenosine 5'-monophosphate reacts with 5-O-phosphono-alpha-D-ribofuranosyl diphosphate, diphosphate(4-), fumaric acid, phosphoric acid.
- ammonia reacts with 2'-deoxyinosine, IMP.
- dADP reacts with ADP, phosphate(3-).
- guanine reacts with 2-deoxy-D-ribofuranose 1-phosphate, 5-O-phosphono-alpha-D-ribofuranosyl diphosphate, alpha-D-ribose 1-phosphate.
- alpha-D-ribose 1-phosphate reacts with 9H-xanthine, adenine, hypoxanthine.
- carbon dioxide reacts with 5-amino-1-(5-phospho-D-ribosyl)imidazole.
- adenine reacts with 2-deoxy-D-ribofuranose 1-phosphate, 5-O-phosphono-alpha-D-ribofuranosyl diphosphate.
- ADP reacts with GDP, SAICAR, dGDP.
- L-aspartic acid reacts with 5-amino-1-(5-phospho-D-ribosyl)imidazole-4-carboxylic acid, IMP.
- 5-O-phosphono-alpha-D-ribofuranosyl diphosphate reacts with 5-aminoimidazole-4-carboxamide, 9H-xanthine, L-glutamine, hypoxanthine.
- Each of IMP, guanosine 5'-monophosphate reacts with diphosphate(4-).
- 2'-deoxyadenosine reacts with phosphate(3-), phosphoric acid.
- hypoxanthine reacts with 2-deoxy-D-ribofuranose 1-phosphate.
- fumaric acid reacts with AICA ribonucleotide.
- SAICAR reacts with phosphoric acid.
- diphosphate(4-) reacts with 5-phospho-beta-D-ribosylamine, AICA ribonucleotide.
- phosphate(3-) reacts with 2'-deoxyinosine.
- 5-formamido-1-(5-phospho-D-ribosyl)imidazole-4-carboxamide reacts with 5,6,7,8-tetrahydrofolic acid.
- Found in complexes with one another: GUCY1A2, GUCY1B1 [PMID 1683630, 2466984, 14681455, 23505436].
- Found in complexes with one another: RRM1, RRM2 [PMID 14681455, 18997010, 24600515].

Genes (42): ADA, ADCY2, ADSL, ADSS1, ADSS2, AK1, AMPD1, APRT, ATAD1, ATIC, DGUOK, ENTPD5, ENTPD8, GART, GDA, GMPR, GMPS, GNAS, GUCY1A2, GUCY1B1, GUK1, HPRT1, IMPDH1, ITPA, NME6, NT5C2, NUDT2, NUDT5, PAICS, PDE10A, PDE4D, PFAS, PNP, PPAT, PRKAR1A, PRKAR1B, PRKAR2A, PRKAR2B, PRPS1L1, RRM1, RRM2, XDH
Small molecules (61): 10-formyltetrahydrofolic acid; 2',3'-cyclic GMP; 2'-deoxyadenosine; 2'-deoxyadenosine 5'-monophosphate; 2'-deoxyguanosine; 2'-deoxyguanosine 5'-monophosphate; 2'-deoxyinosine; 2-deoxy-D-ribofuranose 1-phosphate; 2-formamido-N(1)-(5-phospho-D-ribosyl)acetamidine; 3',5'-cyclic AMP; 5'-Phosphoribosyl-N-formylglycinamide; 5'-xanthylic acid; 5,6,7,8-tetrahydrofolic acid; 5-O-phosphono-alpha-D-ribofuranosyl diphosphate; 5-amino-1-(5-phospho-D-ribosyl)imidazole; 5-amino-1-(5-phospho-D-ribosyl)imidazole-4-carboxylic acid; 5-aminoimidazole-4-carboxamide; 5-formamido-1-(5-phospho-D-ribosyl)imidazole-4-carboxamide; 5-phospho-beta-D-ribosylamine; 7,9-dihydro-1H-purine-2,6,8(3H)-trione; 9H-xanthine; ADP; ADP-D-ribose; AICA ribonucleotide; ATP; D-ribofuranose 5-phosphate; GDP; GTP; IDP; IMP; ITP; L-aspartic acid; L-glutamic acid; L-glutamine; N(1)-(5-phospho-D-ribosyl)glycinamide; N(6)-(1,2-dicarboxyethyl)-AMP; P(1),P(4)-bis(5'-guanosyl) tetraphosphate; SAICAR; adenine; adenosine; adenosine 5'-monophosphate; alpha-D-ribose 1-phosphate; ammonia; carbon dioxide; dADP; dATP; dGDP; dGTP; diphosphate(4-); fumaric acid; glycine; guanine; guanosine; guanosine 5'-monophosphate; hydrogen peroxide; hypoxanthine; inosine; phosphate(3-); phosphoric acid; water; xanthosine